MNXR162170: Phospholipase D (18:0/20:4(5Z,8Z,11Z,14Z)) (phosphatidylcholine)

Reaction: 1-octadecanoyl-2-5,8,11,14-eicosatetraenoyl-sn-glycerol-3-phosphate + choline = Phosphatidylcholine(18:0/20:4(5Z,8Z,11Z,14Z)) + H2O
Not balanced or not checked.
Compounds:
- 1-octadecanoyl-2-5,8,11,14-eicosatetraenoyl-sn-glycerol-3-phosphate (MNXM1093550; biggM:pa180204n6)
- choline (MNXM90; chebi:15354), C5H14NO, charge 1, SMILES C[N+](C)(C)CCO
- Phosphatidylcholine(18:0/20:4(5Z,8Z,11Z,14Z)) (MNXM1093758; biggM:pc180204n6)
- H2O (WATER; mnx:WATER), H2O, charge 0, SMILES [H]O[H]

The same reaction in each source database:
- BiGG PLDPC_STC_ARA_c (Phospholipase D (18:0/20:4(5Z,8Z,11Z,14Z)) (phosphatidylcholine)): Choline C5H14NO + H+ + 1-octadecanoyl-2-5,8,11,14-eicosatetraenoyl-sn-glycerol-3-phosphate = H2O H2O + Phosphatidylcholine(18:0/20:4(5Z,8Z,11Z,14Z))
